MMP24 (matrix metallopeptidase 24 (membrane-inserted))
Signalling relations curated in SPIKE. Organism: Homo sapiens.

Member of: MMPs (family)